Signaling mechanisms leading to endothelial dysfunction under diabetes
Endothelial Dysfunction and Diabetes: Effects on Angiogenesis, Vascular Remodeling, and Wound Healing. Gopi Krishna Kolluru, et al. Int J Vasc Med. 2012;2012:918267. PMC3348526, Figure 3

Signaling mechanisms leading to endothelial dysfunction under diabetes. Diabetes-mediated hyperglycemia leads to multiple-signal pathway dysfunction within vascular endothelial cells. Primary insults include mitochondrial dysfunction, defective PI3 kinase signaling, decreased NO production, increased oxidative stress, and differential PKC isoform activation. Key words: pARP: poly (ADP-ribose) polymerase; AGE: advance glycation end products; DAG: diacylglycerol; NF-κB: nuclear factor kappa-B; PKC: protein kinase C; iNOS: inducible nitric oxide synthase; NADH: nicotinamide adenine dinucleotide; NO: nitric oxide; RAGE: receptor for advanced glycation endproducts; O2∙: superoxide anion; ONOO−: peroxynitrite; PI3K: phosphatidylinositol 3-kinases; AKT: protein kinase B; eNOS: endothelial nitric oxide synthase; GTPCH: GTP cyclohydrolase; BH4: tetrahydrobiopterin; BH2: dihydrobiopterin.
